Caption: Signal transduction by the HER family promotes proliferation, survival, and invasiveness. The complexity of signaling pathways initiated by, and influenced by, HER-family protein receptors at the cell surface. Multiple ligands can be recruited by HER-family receptors HER1 (pink), HER3 (blue), and HER4 (green), and an extensive network of signaling pathways can be initiated. HER2 (orange) has no known ligand but dimerizes with ligand-bound HER1, HER3, and HER4. Products of one signaling pathway may often be activators, or even inhibitors, of members from other pathways. The biologic outcome of these pathways is cell survival, growth, migration, differentiation, and inhibition of apoptosis. Reprinted with permission from Ross et al.
Paper: HER2 Testing in Gastric/Gastroesophageal Junction Adenocarcinomas: Unique Features of a Familiar Test. Jeffrey S. Ross, et al. Gastrointest Cancer Res. 2011 Mar-Apr;4(2):62-66. PMC3109890, F1
Pathway figure: Signal transduction by the HER family promotes proliferation, survival, and invasiveness
